chlorantranilipole
Chilo suppressalis, Comparative Toxicogenomics Database, MeSH C517733

Chlorantranilipole results in increased expression of mRNA:
- SOD2 (PMID 29939281)
